MNXR153778: UDPglucose:1,2-diacylglycerol 3-beta-D-glucosyltransferase (n-C18 3)

Reaction: 3-D-glucosyl-1,2-Diacylglycerol (n-C18 3) (MNXM1091602) + UDP (MNXM1102128) = UDP-alpha-D-glucose (MNXM1364019) + 1,2-Diacyl-sn-glycerol (dioctadec-6-9-12-trienoyl, n-C18 3) (MNXM147345)
Not balanced or not checked.
Compounds:
- 3-D-glucosyl-1,2-Diacylglycerol (n-C18 3) (MNXM1091602; biggM:12mgdg183_6_9_12)
- UDP (MNXM1102128; chebi:58223), C9H11N2O12P2, charge -3, SMILES O=C1C=CN([C@@H]2O[C@H](COP(=O)([O-])OP(=O)([O-])[O-])[C@@H](O)[C@H]2O)C(=O)N1
- UDP-alpha-D-glucose (MNXM1364019; chebi:58885), C15H22N2O17P2, charge -2, SMILES O=C1C=CN([C@@H]2O[C@H](COP(=O)([O-])OP(=O)([O-])O[C@H]3O[C@H](CO)[C@@H](O)[C@H](O)[C@H]3O)[C@@H](O)[C@H]2O)C(=O)N1
- 1,2-Diacyl-sn-glycerol (dioctadec-6-9-12-trienoyl, n-C18 3) (MNXM147345; biggM:12dgr183_6_9_12)

The same reaction in each source database:
- BiGG 12MGDG183_6_9_12 (UDPglucose:1,2-diacylglycerol 3-beta-D-glucosyltransferase (n-C18 3)): H+ + UDP C9H11N2O12P2 + 3-D-glucosyl-1,2-Diacylglycerol (n-C18 3) = UDPglucose + 1,2-Diacyl-sn-glycerol (dioctadec-6-9-12-trienoyl, n-C18 3)
